Artesunate
Rattus norvegicus, Comparative Toxicogenomics Database, MeSH D000077332

Artesunate results in decreased expression of protein:
- Ccnd1, Ccne1, Cdk2, Cdk4 (PMID 32633561)

Interactions in context:
- [1,2-Dimethylhydrazine co-treated with Artesunate] results in increased expression of BAX protein (PMID 29031619)
- [1,2-Dimethylhydrazine co-treated with Artesunate] results in decreased expression of BCL2 protein (PMID 29031619)
- Artesunate inhibits the reaction [1,2-Dimethylhydrazine results in increased expression of CTNNB1 protein] (PMID 29031619)
- Artesunate inhibits the reaction [Ethanol results in increased expression of IL1B protein] (PMID 27474069)
- Artesunate inhibits the reaction [Glucose results in increased expression of IL1B mRNA] (PMID 30031708)
- Artesunate inhibits the reaction [Glucose results in increased secretion of IL1B protein] (PMID 30031708)
- Artesunate inhibits the reaction [Ethanol results in increased expression of IL6 protein] (PMID 27474069)
- Artesunate inhibits the reaction [Glucose results in increased expression of IL6 mRNA] (PMID 30031708)
- Artesunate inhibits the reaction [Glucose results in increased secretion of IL6 protein] (PMID 30031708)
- Artesunate inhibits the reaction [1,2-Dimethylhydrazine results in increased expression of MKI67 protein] (PMID 29031619)
- Artesunate inhibits the reaction [1,2-Dimethylhydrazine results in increased expression of MMP9 protein] (PMID 29031619)
- Artesunate inhibits the reaction [Ethanol results in increased activity of MPO protein] (PMID 27474069)
- Artesunate inhibits the reaction [Glucose results in increased expression of MYD88 protein] (PMID 30031708)
- Artesunate inhibits the reaction [Glucose results in increased expression of NLRP3 protein] (PMID 30031708)
- Artesunate inhibits the reaction [1,2-Dimethylhydrazine results in increased expression of PCNA protein] (PMID 29031619)
- Artesunate inhibits the reaction [Ethanol results in increased expression of RELA protein] (PMID 27474069)
- Artesunate inhibits the reaction [Glucose results in increased phosphorylation of RELA protein] (PMID 30031708)
- Artesunate inhibits the reaction [Glucose results in increased expression of TLR4 protein] (PMID 30031708)
- Artesunate inhibits the reaction [Ethanol results in increased expression of TNF protein] (PMID 27474069)
- Artesunate inhibits the reaction [Glucose results in increased expression of TNF mRNA] (PMID 30031708)
- Artesunate inhibits the reaction [Glucose results in increased secretion of TNF protein] (PMID 30031708)
- Artesunate inhibits the reaction [1,2-Dimethylhydrazine results in increased expression of VEGFA protein] (PMID 29031619)

Effects on cell and tissue processes:
- [1,2-Dimethylhydrazine co-treated with Artesunate] results in increased apoptotic DNA fragmentation, in Colon (PMID 29031619)
- Acetylcysteine inhibits the reaction [Artesunate results in increased apoptotic process], in Liver, Cells, Cultured (PMID 32633561)
- Artesunate results in increased apoptotic process, in Liver, Cells, Cultured (PMID 32633561)
- Artesunate inhibits the reaction [Glucose results in increased cell population proliferation], in Mesangial Cells, Cell Line (PMID 30031708)
- Acetylcysteine inhibits the reaction [Artesunate results in decreased cellular metabolic process], in Liver, Cells, Cultured (PMID 32633561)
- Artesunate results in decreased cellular metabolic process, in Liver, Cells, Cultured (PMID 32633561)
- Acetylcysteine inhibits the reaction [[Artesunate affects mitotic cell cycle process] which results in increased G0 to G1 transition], in Liver, Cells, Cultured (PMID 32633561)
- [Artesunate affects mitotic cell cycle process] which results in increased G0 to G1 transition, in Liver, Cells, Cultured (PMID 32633561)
- Artesunate inhibits the reaction [Ethanol results in decreased glutathione biosynthetic process], in Stomach (PMID 27474069)
- Artesunate inhibits the reaction [Ethanol results in increased lipid catabolic process], in Stomach (PMID 27474069)
- Artesunate inhibits the reaction [Glucose results in increased lipid catabolic process], in Mesangial Cells, Cell Line (PMID 30031708)
- Acetylcysteine inhibits the reaction [[Artesunate affects mitotic cell cycle process] which results in decreased mitotic S phase], in Liver, Cells, Cultured (PMID 32633561)
- Artesunate affects mitotic cell cycle process, in Liver, Cells, Cultured (PMID 32633561)
- [Artesunate affects mitotic cell cycle process] which results in decreased mitotic S phase, in Liver, Cells, Cultured (PMID 32633561)
- Artesunate inhibits the reaction [Glucose results in increased reactive oxygen species biosynthetic process], in Mesangial Cells, Cell Line (PMID 30031708)
- Artesunate results in increased reactive oxygen species metabolic process, in Liver, Cells, Cultured (PMID 32633561)
- [Artesunate results in increased reactive oxygen species metabolic process] which results in increased abundance of Reactive Oxygen Species, in Liver, Cells, Cultured, Intracellular Space (PMID 32633561)
- Artesunate inhibits the reaction [Ethanol results in decreased superoxide dismutase activity], in Stomach (PMID 27474069)
- Artesunate inhibits the reaction [Glucose results in decreased superoxide dismutase activity], in Mesangial Cells, Cell Line (PMID 30031708)
